Organism: Homo sapiens
Source: PhosphoSitePlus disease-associated sites

Proteins with increased modification (2):
- AKT1 (AKT serine/threonine kinase 1): S473-p increased; PMID 15743786
- CDKN1B (cyclin dependent kinase inhibitor 1B): T157-p increased; T198-p increased; PMID 15743786

Disease: papillary thyroid carcinoma
